Sorbitol dehydrogenase deficiency with peripheral neuropathy
KEGG disease H02567
Category: Inherited metabolic disorder

Sorbitol dehydrogenase deficiency with peripheral neuropathy is an autosomal recessive neuropathy characterized by onset of distal muscle weakness mainly affecting the lower limbs. It is caused by biallelic mutations in SORD that encodes an enzyme that converts sorbitol into fructose.

## Genes
- SORD (sorbitol dehydrogenase)

## Pathways
- Fructose and mannose metabolism (hsa00051)
- Pentose and glucuronate interconversions (hsa00040)

## Classification
- Human diseases in ICD-11 classification > 05 Endocrine, nutritional or metabolic diseases > Metabolic disorders > Inborn errors of metabolism > 5C51  Inborn errors of carbohydrate metabolism

## Cross-references
- ICD-11: 5C51.Y
- OMIM: 618912

## References
- Cortese A et al. Biallelic mutations in SORD cause a common and potentially treatable hereditary neuropathy with implications for diabetes. Nat Genet 52:473-481 (2020) doi:10.1038/s41588-020-0615-4
